DCC
Organism: Homo sapiens
Identifier: P43146
Protein name: Netrin receptor DCC

Regulation collected from pathway and interaction resources:
NTN1 (Netrin-1) activates DCC [BioGRID, CellChatDB, CellPhoneDB, CellTalkDB, DIP, EMBRACE, Fantom5, HINT, HPMR, HPRD, ICELLNET, IntAct, Ramilowski2015, SIGNOR, STRING, Wang, connectomeDB2020, iTALK; PMID 10399920, 12810718, 8861902, 9950216, 22685302, 19721007, 20434207, 25123307, 26190107, 11239160, 25881791]
FYN (Tyrosine-protein kinase Fyn) activates DCC [PhosphoPoint, REACH, SIGNOR, Sparser, Wang, iPTMnet; PMID 15557120, 18616430, 21849478, 22588057, 30108487]
MAPK3 (Mitogen-activated protein kinase 3) acts on DCC [BioGRID, HINT, HPRD, PhosphoPoint; PMID 11986622, 24412244]
MYO10 (Unconventional myosin-X) activates DCC [ELM, HINT, IntAct, Lit-BM-17, SIGNOR; PMID 21642953, 17237772]
NTN4 (Netrin-4) activates DCC [CellTalkDB, DIP, EMBRACE, Fantom5, HPMR, Ramilowski2015, Wang, connectomeDB2020, iTALK; PMID 17174565, 19721007]
PTK2 (Focal adhesion kinase 1) activates DCC [HINT, HPRD, KEGG, Lit-BM-17, PhosphoPoint, Wang; PMID 15494733, 20434207]
SRC (Proto-oncogene tyrosine-protein kinase Src) activates DCC [KEGG, REACH, Sparser; PMID 21849478, 26323693]
APP (Amyloid-beta precursor protein) acts on DCC [CellTalkDB; PMID 22782894]
APPL1 (DCC-interacting protein 13-alpha) inhibits DCC [HPRD, Lit-BM-17, Wang; PMID 12011067]
CASP3 (Caspase-3) activates DCC [HPRD, KEGG, KEGG-MEDICUS, Lit-BM-17, Wang; PMID 11248093]
DRAXIN (Draxin) acts on DCC [CellTalkDB, Cellinker; PMID 29503192]
DSCAM (Cell adhesion molecule DSCAM) acts on DCC [CellTalkDB, EMBRACE, Fantom5, STRING, iTALK; PMID 19196994]
ICAM5 (Intercellular adhesion molecule 5) acts on DCC [ICELLNET; PMID 32822567]
IGFBP7 (Insulin-like growth factor-binding protein 7) acts on DCC [ICELLNET; PMID 32822567]
IGFBPL1 (Insulin-like growth factor-binding protein-like 1) acts on DCC [Cellinker, ICELLNET, Wojtowicz2020; PMID 32822567]
LTF (Lactotransferrin) acts on DCC [ICELLNET; PMID 32822567]
NCK1 (SH2/SH3 adapter protein NCK1) inhibits DCC [HPRD, Wang; PMID 12149262]
PSG7 (Pregnancy-specific beta-1-glycoprotein 7) acts on DCC [Cellinker, ICELLNET, Wojtowicz2020; PMID 32822567]
PSG9 (Pregnancy-specific beta-1-glycoprotein 9) acts on DCC [Cellinker, Wojtowicz2020; PMID 32822567]
SLIT2 (Slit homolog 2 protein) acts on DCC [CellTalkDB, Fantom5, STRING, iTALK; PMID 32196115]
TRIO (Triple functional domain protein) activates DCC [SIGNOR; PMID 23230270]
UNC5A (Netrin receptor UNC5A) inhibits DCC [SIGNOR; PMID 25881791]
UNC5B (Netrin receptor UNC5B) inhibits DCC [SIGNOR; PMID 25881791]
UNC5C (Netrin receptor UNC5C) inhibits DCC [SIGNOR; PMID 25881791]
UNC5D (Netrin receptor UNC5D) inhibits DCC [SIGNOR; PMID 25881791]
WFIKKN2 (WAP, Kazal, immunoglobulin, Kunitz and NTR domain-containing protein 2) acts on DCC [ICELLNET; PMID 32822567]
Signalling regulators without a cited paper, each activates DCC: NCOA1 [KEGG]
E2F1 (Transcription factor E2F1) induces transcription of DCC [DoRothEA-A, HTRI, HTRIdb, PAZAR, DoRothEA confidence A; PMID 12629508]
SATB2 (DNA-binding protein SATB2) induces transcription of DCC [Pavlidis2021; PMID 24739528]
SOX9 (Transcription factor SOX-9) induces transcription of DCC [SIGNOR, TRRUST, DoRothEA confidence D; PMID 19745029]
TFAP2A (Transcription factor AP-2-alpha) induces transcription of DCC [SIGNOR; PMID 19745029]
TP53 (Cellular tumor antigen p53) induces transcription of DCC [DoRothEA-A, ORegAnno, PAZAR, DoRothEA confidence A; PMID 15843459]
Phosphorylation at Tyr1261 by FYN [SIGNOR; PMID 15557120]
Phosphorylation at Tyr1420 by FYN [REACH, SIGNOR, Sparser; PMID 15557120, 18616430, 21849478, 22588057, 30108487]
Binding partners, no direction known: CASP9 [HINT, HPRD; PMID 16537496, 19721007, 11248093]; MAZ [HINT, HPRD, Lit-BM-17, SPIKE; PMID 11527412, 12509857]; RPL5 [IntAct, Lit-BM-17; PMID 20434207]; SIAH1 [HPRD, LMPID, SPIKE; PMID 9858595, 12626763, 9334332, 16713569]; SIAH2 [HINT, HPRD, LMPID, SPIKE; PMID 9334332, 9858595, 12626763, 16713569]

Intercellular roles and location: adhesion, cell adhesion, cell surface, extracellular, intracellular, plasma membrane, plasma membrane transmembrane, receptor, transmembrane, transmembrane predicted
SIGNOR pathways: Axon guidance